A drug

## Properties
  Formula: C42H50N8O6
  Exact mass: 762.3853
  Mol weight: 762.90

## Efficacy
  Antiviral, NS5A inhibitor

## Targets
  HCV NS5A

## Pathways of the targets
  Viral genome structure (ko03230)
  Viral replication (ko03240)
  Hepatitis C (ko05160)
  Viral carcinogenesis (ko05203)

## Networks
  Hepatitis C virus (HCV) (nt06163)

## Class
  Antiviral
  DG03198  Anti-HCV agent
  DG01999  HCV NS5A inhibitor

The drug described above: Ravidasvir (USAN/INN)
KEGG drug D12744

## Classification
  Anatomical Therapeutic Chemical (ATC) classification > J ANTIINFECTIVES FOR SYSTEMIC USE > J05 ANTIVIRALS FOR SYSTEMIC USE > J05A DIRECT ACTING ANTIVIRALS > J05AP Antivirals for treatment of HCV infections > J05AP13 Ravidasvir
  Drug groups > Antiviral > DG03198  Anti-HCV agent > DG01999  HCV NS5A inhibitor > DG03286  Ravidasvir
  Antimicrobials > Antivirals > Genome replication inhibitor > HCV NS5A/NS5B inhibitor

## Comment
  Treatment of hepatitis C
  ATC code: J05AP13
  Chemical structure group: DG03286

## Cross-references
  CAS: 1242087-93-9
  PubChem: 497621157
